Curated chemical-gene interactions, Comparative Toxicogenomics Database
Organism: Homo sapiens

Interactions in context:
- [AKR1D1 protein co-treated with NADP] results in increased reduction of the compound (PMID 25500266)

Compound: cholest-4-en-3-one (MeSH C000475)
